Tyrosine, Tryptophan, and Phenylalanine Metabolism in Escherichia coli APEC O1
Subsystem of iAPECO1_1312, a genome-scale metabolic model of Escherichia coli APEC O1. It holds 23 reactions and 24 genes.

1. 3-deoxy-D-arabino-heptulosonate 7-phosphate synthetase, EC 2.5.1.54
   D-Erythrose 4-phosphate + H2O + Phosphoenolpyruvate -> 2-Dehydro-3-deoxy-D-arabino-heptonate 7-phosphate + Phosphate  (cytosol)
   Genes: APECO1_RS14735 or APECO1_RS03640 or APECO1_RS09150

2. 3-dehydroquinate synthase, EC 4.2.3.4
   2-Dehydro-3-deoxy-D-arabino-heptonate 7-phosphate -> 3-Dehydroquinate + Phosphate  (cytosol)
   Genes: APECO1_RS19400

3. 3-dehydroquinate dehydratase, irreversible, EC 4.2.1.10
   3-Dehydroquinate -> 3-Dehydroshikimate + H2O  (cytosol)
   Genes: APECO1_RS09085

4. Shikimate dehydrogenase, EC 1.1.1.25, 1.1.1.282
   3-Dehydroshikimate + H+ + NADPH <-> NADP+ + Shikimate  (cytosol)
   Genes: APECO1_RS09080 or APECO1_RS18875

5. Shikimate kinase, EC 2.7.1.71
   ATP + Shikimate -> ADP + H+ + Shikimate 5-phosphate  (cytosol)
   Genes: APECO1_RS19405 or APECO1_RS01975

6. 3-phosphoshikimate 1-carboxyvinyltransferase, EC 2.5.1.19
   Phosphoenolpyruvate + Shikimate 5-phosphate <-> 5-O-(1-Carboxyvinyl)-3-phosphoshikimate + Phosphate  (cytosol)
   Genes: APECO1_RS04650

7. Chorismate synthase, EC 4.2.3.5
   5-O-(1-Carboxyvinyl)-3-phosphoshikimate -> Chorismate + Phosphate  (cytosol)
   Genes: APECO1_RS12930

8. Anthranilate synthase, EC 4.1.3.27
   Chorismate + L-Glutamine -> Anthranilate + L-Glutamate + H+ + Pyruvate  (cytosol)
   Genes: APECO1_RS06990 and APECO1_RS06995

9. Acetyl-CoA:anthranilate acetyltransferase
   Acetyl-CoA + Anthranilate -> N-Acetylanthranilate + CoA  (cytosol)
   Genes: APECO1_RS08115

10. Anthranilate phosphoribosyltransferase, EC 2.4.2.18
   Anthranilate + 5-Phospho-alpha-D-ribose 1-diphosphate -> Diphosphate + N-(5-Phospho-D-ribosyl)anthranilate  (cytosol)
   Genes: APECO1_RS06990

11. Phosphoribosylanthranilate isomerase (irreversible), EC 5.3.1.24
   N-(5-Phospho-D-ribosyl)anthranilate -> 1-(2-Carboxyphenylamino)-1-deoxy-D-ribulose 5-phosphate  (cytosol)
   Genes: APECO1_RS06985

12. Indole-3-glycerol-phosphate synthase, EC 4.1.1.48
   1-(2-Carboxyphenylamino)-1-deoxy-D-ribulose 5-phosphate + H+ -> C'-(3-Indolyl)-glycerol 3-phosphate + CO2 + H2O  (cytosol)
   Genes: APECO1_RS06985

13. Tryptophan synthase (indoleglycerol phosphate), EC 4.2.1.20
   C'-(3-Indolyl)-glycerol 3-phosphate + L-Serine -> Glyceraldehyde 3-phosphate + H2O + L-Tryptophan  (cytosol)
   Genes: APECO1_RS06975 and APECO1_RS06980

14. Tryptophanase (L-tryptophan), EC 4.1.99.1
   H2O + L-Tryptophan <-> Indole + Ammonium + Pyruvate  (cytosol)
   Genes: APECO1_RS21185

15. Tryptophan synthase (indole), EC 4.2.1.122, 4.2.1.20
   Indole + L-Serine -> H2O + L-Tryptophan  (cytosol)
   Genes: APECO1_RS06975 and APECO1_RS06980

16. Tryptophan synthase (indoleglycerol phosphate), EC 4.1.2.8, 4.2.1.20
   C'-(3-Indolyl)-glycerol 3-phosphate -> Glyceraldehyde 3-phosphate + Indole  (cytosol)
   Genes: APECO1_RS06975 and APECO1_RS06980

17. Phenylalanine transaminase, EC 2.6.1.57, 2.6.1.5, 2.6.1.9, 2.6.1.1
   2-Oxoglutarate + L-Phenylalanine <-> L-Glutamate + Phenylpyruvate  (cytosol)
   Genes: APECO1_RS23155 or APECO1_RS04750 or APECO1_RS21480

18. Tyrosine transaminase, EC 2.6.1.57, 2.6.1.5, 2.6.1.9, 2.6.1.1
   2-Oxoglutarate + L-Tyrosine <-> 3-(4-Hydroxyphenyl)pyruvate + L-Glutamate  (cytosol)
   Genes: APECO1_RS23155 or APECO1_RS04750

19. Chorismate mutase, EC 5.4.99.5
   Chorismate -> Prephenate  (cytosol)
   Genes: APECO1_RS14725 or tyrA [APECO1_RS14730]

20. Prephenate dehydrogenase, EC 1.3.1.12
   NAD+ + Prephenate -> 3-(4-Hydroxyphenyl)pyruvate + CO2 + NADH  (cytosol)
   Genes: tyrA [APECO1_RS14730]

21. Prephenate dehydratase, EC 4.2.1.91, 4.2.1.51
   H+ + Prephenate -> CO2 + H2O + Phenylpyruvate  (cytosol)
   Genes: APECO1_RS14725

22. Quinate dehydrogenase, EC 1.1.1.24, 1.1.1.282
   NAD+ + Quinate <-> 3-Dehydroquinate + 2 H+ + NADH  (cytosol)
   Genes: APECO1_RS09080

23. Phospho-L-tyrosine phosphatase (periplasmic)
   H2O + Phosphotyrosine -> Phosphate + L-Tyrosine  (periplasm)
   Genes: APECO1_RS23205